Organism: Escherichia coli (strain K12)

Sub-pathway: AMP from ADP
Step 1 of 1: Adenylate kinase, gene adk (b0474), UniProt P69441, EC 2.7.4.3
  AMP + ATP = 2 ADP [RHEA:12973] PMID:10398370
  Location: Cytoplasm
  Function: Catalyzes the reversible transfer of the terminal phosphate group between ATP and AMP. Plays an important role in cellular energy homeostasis and in adenine nucleotide metabolism.
  Evidence for the pathway: by sequence model

Sub-pathway: AMP from adenine
Step 1 of 1: Adenine phosphoribosyltransferase, gene apt (b0469), UniProt P69503, EC 2.4.2.7
  AMP + diphosphate = 5-phospho-alpha-D-ribose 1-diphosphate + adenine [RHEA:16609]
  Location: Cytoplasm
  Evidence for the pathway: by sequence model

Pathway: AMP biosynthesis via salvage pathway (purine metabolism) in Escherichia coli (strain K12).
